Text mining of the figure suggests these Homo sapiens genes: APC, CD80, CD28, LCK, ZAP70, LAT, IL2

Caption: The extrinsic function of the PD-1/PD-L1 signaling axis in cancer and the mechanisms of PD-1/PD-L1 inhibitors in cancer therapy. A When the overexpressed PD-L1 of tumors bind to the PD-1 expressed on the T cells, it will lead to T cells anergy or apoptosis and ultimately immune evasion. B PD-1/PD-L1 inhibitors can block this pathway to promote T cell activation []. Copyright © 2020 Hudson, Cross, Jordan-Mahy, and Leyland
Paper: Clinical benefits of PD-1/PD-L1 inhibitors in patients with metastatic colorectal cancer: a systematic review and meta-analysis. Xiao Zhang, et al. World J Surg Oncol. 2022;20:93. PMC8944161, F1
Pathway figure: Clinical benefits of PD-1/PD-L1 inhibitors in patients with metastatic colorectal cancer: a systematic review and meta-analysis
